Drug group: Methadone
KEGG drug group DG00999

[Class]
  Neuropsychiatric agent
  DG01498  NMDA receptor antagonist
  DG01564  Opioid receptor agonist
  DG01563  mu-Opioid receptor agonist
  Analgesic
  DG01984  Opioid analgesics
  Metabolizing enzyme substrate
  DG02919  CYP2B6 substrate
  DG02918  CYP2C8 substrate
  DG01642  CYP2C9 substrate
  DG01639  CYP2C19 substrate
  DG01644  CYP2D6 substrate
  DG01633  CYP3A/CYP3A4 substrate
  DG02913  CYP3A4 substrate
  Metabolizing enzyme inducer
  DG02891  CYP2B6 inducer
  DG02853  CYP3A/CYP3A4 inducer
  DG01635  CYP3A4 inducer
  Transporter substrate
  DG01665  ABCB1 substrate

[Members]
  D08195  Methadone (BAN)
  D02102  Methadone hydrochloride (JAN/USP)  <JP/US>

[Comment]
  ATC code: N07BC02
